MAN1A1 (Homo sapiens): relations recorded in PhosphoSitePlus

MAN1A1 has its phosphorylation controlled by CDK1 [PMID 19413330, 23186163, 36417860].